Alanine, aspartate and glutamate metabolism in an unnamed organism
Subsystem of iRhto1108C (BioModels MODEL2408140001), a genome-scale metabolic model of an unnamed organism. It holds 26 reactions and 30 genes.
The model assigns no subsystems; reactions are grouped by the KEGG pathway of their KEGG reaction, so a group may be only a fragment of its pathway.

1. adenylosuccinate synthase, EC 6.3.4.4
   L-aspartate + GTP + IMP -> adenylo-succinate + GDP + 2 H+ + phosphate  (cytoplasm)
   Genes: ADE12 [rt3802]

2. adenylosuccinate lyase, EC 4.3.2.2
   adenylo-succinate <-> AMP + fumarate  (cytoplasm)
   Genes: ADE13 [rt7437]

3. argininosuccinate lyase, EC 4.3.2.1
   (N(omega)-L-arginino)succinic acid <-> L-arginine + fumarate  (cytoplasm)
   Genes: ARG4 [rt3236]

4. alanine glyoxylate aminotransferase, EC 2.6.1.44
   L-alanine + glyoxylate -> L-glycine + pyruvate  (cytoplasm)
   Genes: AGX1 [rt0451]

5. argininosuccinate synthase, EC 6.3.4.5
   L-aspartate + ATP + L-citrulline <-> AMP + (N(omega)-L-arginino)succinic acid + H+ + diphosphate  (cytoplasm)
   Genes: ARG1 [rt7828]

6. aspartate transaminase, EC 2.6.1.1
   2-oxoglutarate + L-aspartate <-> L-glutamate + oxaloacetate  (peroxisome)
   Genes: AAT1 [rt5913] or rt5562

7. 2-oxoglutaramate amidohydrolase, EC 3.5.1.3
   2-Oxoglutaramate + H2O -> 2-oxoglutarate + ammonium  (cytoplasm)
   Genes: NIT3 [rt6557]

8. 4-aminobutyrate transaminase, EC 2.6.1.19
   gamma-aminobutyrate + 2-oxoglutarate -> L-glutamate + succinic semialdehyde  (cytoplasm)
   Genes: UGA1 [rt7537] or rt2569

9. aspartate transaminase, EC 2.6.1.1
   2-oxoglutarate + L-aspartate <-> L-glutamate + oxaloacetate  (cytoplasm)
   Genes: AAT2 [rt0568]

10. glutamate decarboxylase, EC 4.1.1.15
   L-glutamate + H+ -> gamma-aminobutyrate + CO2  (cytoplasm)
   Genes: GAD1 [rt1067] or rt2354 or rt1066

11. glutamate dehydrogenase (NAD), EC 1.4.1.2
   L-glutamate + H2O + NAD -> 2-oxoglutarate + H+ + NADH + ammonium  (cytoplasm)
   Genes: GDH2 [rt1488]

12. glutamate dehydrogenase (NADP), EC 1.4.1.4
   2-oxoglutarate + H+ + NADPH + ammonium -> L-glutamate + H2O + NADP(+)  (cytoplasm)
   Genes: GDH3 [rt3880]

13. glutamine synthetase, EC 6.3.1.2
   ATP + L-glutamate + ammonium -> ADP + L-glutamine + H+ + phosphate  (cytoplasm)
   Genes: GLN1 [rt3476]

14. asparagine synthase (glutamine-hydrolysing), EC 6.3.5.4
   L-aspartate + ATP + L-glutamine + H2O -> AMP + L-asparagine + L-glutamate + H+ + diphosphate  (cytoplasm)
   Genes: ASN2 [rt6769]

15. carbamoyl-phosphate synthase (glutamine-hydrolysing), EC 6.3.5.5
   2 ATP + L-glutamine + H2O + bicarbonate -> 2 ADP + carbamoyl phosphate + L-glutamate + 2 H+ + phosphate  (cytoplasm)
   Genes: CPA1 [rt4929] and URA2 [rt8313] and CPA2,URA2 [rt3934]

16. aspartate carbamoyltransferase, EC 6.3.5.5
   L-aspartate + carbamoyl phosphate -> N-carbamoyl-L-aspartate + H+ + phosphate  (cytoplasm)
   Genes: URA2 [rt8313]

17. glutamate synthase (NADH2), EC 1.4.1.14
   2-oxoglutarate + L-glutamine + H+ + NADH -> 2 L-glutamate + NAD  (cytoplasm)
   Genes: GLT1 [rt7345]

18. glutaminase, EC 3.5.1.2
   L-glutamine + H2O -> L-glutamate + ammonium  (cytoplasm)
   Genes: rt5611

19. glutamine-fructose-6-phosphate transaminase, EC 2.6.1.16
   D-fructose 6-phosphate + L-glutamine -> alpha-D-glucosamine 6-phosphate + L-glutamate  (cytoplasm)
   Genes: rt3730 and GFA1 [rt3731]

20. phosphoribosylpyrophosphate amidotransferase, EC 2.4.2.14
   L-glutamine + H2O + PRPP -> L-glutamate + diphosphate + 5-phosphoribosylamine  (cytoplasm)
   Genes: ADE4 [rt6932]

21. succinate-semialdehyde dehydrogenase (NADP), EC 1.2.1.16
   H2O + NADP(+) + succinic semialdehyde -> 2 H+ + NADPH + succinate  (cytoplasm)
   Genes: UGA2 [rt0324] or rt8468

22. 2-oxosuccinamate amidohydrolase, EC 3.5.1.3
   2-Oxosuccinamate + H2O -> ammonium + oxaloacetate  (cytoplasm)
   Genes: NIT3 [rt6557]

23. L-asparaginase, EC 3.5.1.1
   L-asparagine + H2O -> L-aspartate + ammonium  (extracellular)
   Genes: ASP3-4,ASP3-1 [rt1675] or ASP3-4,ASP3-1 [rt5259]

24. glutaminase, EC 3.5.1.2
   L-glutamine + H2O -> L-glutamate + ammonium  (extracellular)
   Genes: ASP3-4,ASP3-1 [rt1675] or ASP3-4,ASP3-1 [rt5259]

25. L-alanine transaminase, EC 2.6.1.2
   2-oxoglutarate + L-alanine <-> L-glutamate + pyruvate  (mitochondrion)
   Genes: ALT1,ALT2 [rt1267]

26. aspartate transaminase, EC 2.6.1.1
   L-glutamate + oxaloacetate -> 2-oxoglutarate + L-aspartate  (mitochondrion)
   Genes: AAT1 [rt5913] or rt5562